Pathway figure: Polycomb recruitment and action on target genes
Paper: Mechanisms of Polycomb group protein function in cancer. Victoria Parreno, et al. Cell Res. 2022 Mar;32(3):231-253. PMC8888700, F2
Text mining of the figure suggests these Homo sapiens genes: EED, RBBP7, RBBP4, CBX2, PRC1, JARID2, BAHD1

Caption: a First described in Drosophila melanogaster, the original pathway of PcG recruitment relies on two sequential steps. First, PRC2 is recruited to chromatin and deposits the repressive H3K27me3 mark via its EZH1/2 subunit. The repressive mark is then recognized by the CBX2/4/6–8 chromodomain, a subunit of cPRC1. Lastly, RING1A/B deposit the ubiquitination on H2AK119 (in Drosophila, H2AK118). While in Drosophila melanogaster PRC2 recruitment depends on specific transcription factors binding to PREs, in mammals PRC2 recruitment can occur at CGIs or depends on transcription factors or lncRNAs. More recent data suggest an alternative recruitment pathway, in which ncPRC1 complexes are recruited in a KDM2B-dependent manner which deposits the H2AK119 ubiquitination mark. In turn, this mark is recognized by the JARID2 subunit of PRC2.2. Furthermore, PRC2.1 binds the same targets via PCL1/2/3 proteins. Finally, cPRC1 is recruited via CBX2/4/6–8-mediated recognition of H3K27me3. Moreover, the new PcG proteins BAHD1 and BAHD2 have also been found to recognize the H3K27me3 repressive mark. Their interactions with HDACs generate a hypoacetylated chromatin state which participates in transcriptional silencing. b Chromatin compaction impairs the transcription of target genes. c PcG-mediated silencing depends on the inhibition of the transcriptional machinery while the repressive PRC2 and PRC1 marks are necessary to inhibit the deposition of active histone marks. d PRC1 participates in the higher-order 3D chromatin organization via its PHC subunits. The SAM domain of PHC-PRC1 is able to oligomerize which results in the maintenance of the transcriptionally repressed state. BAHD1, Bromo adjacent homology domain containing 1; CBP, CREB binding protein; HDAC, Histone deacetylase; RNA Pol II, RNA Polymerase II; SWI/SNF, Switch/sucrose non-fermentable.
